A drug group

Class:
Transporter inhibitor

This drug group is SLC22A6 inhibitor.
KEGG drug group DG02901

Members:
D05177  Nitisinone (JAN/USAN/INN)  <JP/US>
D01209  Novobiocin sodium (JAN/USP)
D01331  Betamipron (JP18/INN)
